Defb8 (MGI:MGI:2654206)
GO-CAM causal activity model. Organism: Mus musculus.

Annotated activities:
- Defb8 acts causally upstream of or within defense response to bacterium [PMID 12226710]